Text mining of the figure suggests these Homo sapiens genes: FOXC1, KAT5, NFKB1, HMOX1, IRF6, MAF, TNF

Caption: An integrated scheme depicting effects of DHA and quercetin on up-regulation of the Nrf2/HO-1 pathway and down-regulation of NF-κB/TNFα/cPLA2/ROS pathways, and metabolic pathways for production of 4-HHE and 4-HNE through lipid peroxidation mechanisms.
Paper: Quercetin Potentiates Docosahexaenoic Acid to Suppress Lipopolysaccharide-induced Oxidative/Inflammatory Responses, Alter Lipid Peroxidation Products, and Enhance the Adaptive Stress Pathways in BV-2 Microglial Cells. Grace Y. Sun, et al. Int J Mol Sci. 2019 Feb;20(4):932. PMC6413212, F7
Pathway figure: An integrated scheme depicting effects of DHA and quercetin on up-regulation of the Nrf2/HO-1 pathway and down-regulation of NFKB/TNFA/cPLA2/ROS pathways, and metabolic pathways for production of 4-HHE and 4-HNE through lipid peroxidation mechanisms
